Tmem38a (MGI:MGI:1921416)
GO-CAM causal activity model. Organism: Mus musculus.

Annotated activities:
- Tmem38a has identical protein binding; input Tmem38a [physical interaction: PMID 17611541]
- Tmem38a acts causally upstream of or within cellular response to caffeine [genetic interaction: PMID 17611541]
- Tmem38a acts causally upstream of or within potassium ion transmembrane transport (occurs in skeletal muscle) [direct assay: PMID 17611541]
- Tmem38a acts causally upstream of or within endoplasmic reticulum organization (occurs in cardiac muscle cell) [genetic interaction: PMID 17611541]
- Tmem38a acts causally upstream of or within regulation of cardiac muscle contraction by regulation of the release of sequestered calcium ion [genetic interaction: PMID 17611541]
- Tmem38a acts causally upstream of or within release of sequestered calcium ion into cytosol by sarcoplasmic reticulum [genetic interaction: PMID 17611541]
- Tmem38a acts causally upstream of or within transmembrane transport (occurs in skeletal muscle) [direct assay: PMID 17611541]
- Tmem38a has potassium channel activity; occurs in skeletal muscle [direct assay: PMID 17611541]
Other statements:
- Tmem38a (located in nuclear membrane (part of skeletal muscle)) [direct assay: PMID 17611541]
- Tmem38a (located in sarcoplasmic reticulum (part of skeletal muscle)) [direct assay: PMID 17611541]